circ0066187 promotes pulmonary fibrogenesis through targeting STAT3-mediated metabolism signal pathway
circ0066187 promotes pulmonary fibrogenesis through targeting STAT3-mediated metabolism signal pathway. Bo Liu, et al. Cell Mol Life Sci. 2025 Dec;82(1). PMC11839971, F1

Multi-omics analysis revealed that circ0066187 promoted pulmonary fibrosis by regulating metabolism-related pathways

Possible Homo sapiens genes, matched automatically to the figure's text: CACNA1D, RTCA, BLM, C6, STAT3, HLA-DRB1
